EC 2.7.7.4: sulfate adenylyltransferase (BRENDA) (part 6 of 6)
Reaction: ATP + sulfate = diphosphate + adenylyl sulfate

Protein in Desulfotomaculum nigrificans: studied in [Peck 1974]
Substrates and products in Desulfotomaculum nigrificans: ATP + CrO42- -> AMP + adenylyl-chromate (the ATP-sulfurylase catalyzes the hydrolysis of ATP to AMP and diphosphate in presence of MoO42-, CrO42-, WO42- or SO32-. The rate of the reaction with MoO42- is almost 100fold faster than the rate with sulfate) [Peck 1974]; ATP + MoO42- -> AMP + adenylylmolybdate (the ATP-sulfurylase catalyzes the hydrolysis of ATP to AMP and diphosphate in presence of MoO42-, CrO42-, WO42- or SO32-. The rate of the reaction with MoO42- is almost 100fold faster than the rate with sulfate) [Peck 1974]; ATP + sulfate <=> diphosphate + adenylylsulfate [Peck 1974]; ATP + WO42- -> AMP + adenylyl-wolframate (the ATP-sulfurylase catalyzes the hydrolysis of ATP to AMP and diphosphate in presence of MoO42-, CrO42-, WO42- or SO32-. The rate of the reaction with MoO42- is almost 100fold faster than the rate with sulfate) [Peck 1974]
Metals and ions in Desulfotomaculum nigrificans: Mg2+ (divalent cation required, Mg2+ is optimal for bacteria) [Peck 1974]
Thermal stability in Desulfotomaculum nigrificans: 60 °C (stable for 10 min) [Peck 1974]

Protein in Ovis aries: studied in [Peck 1974]
Substrates and products in Ovis aries: ATP + CrO42- -> AMP + adenylyl-chromate (the ATP-sulfurylase catalyzes the hydrolysis of ATP to AMP and diphosphate in presence of MoO42-, CrO42-, WO42- or SO32-. The rate of the reaction with MoO42- is almost 100fold faster than the rate with sulfate) [Peck 1974]; ATP + MoO42- -> AMP + adenylylmolybdate (the ATP-sulfurylase catalyzes the hydrolysis of ATP to AMP and diphosphate in presence of MoO42-, CrO42-, WO42- or SO32-. The rate of the reaction with MoO42- is almost 100fold faster than the rate with sulfate) [Peck 1974]; ATP + sulfate <=> diphosphate + adenylylsulfate [Peck 1974]; ATP + WO42- -> AMP + adenylyl-wolframate (the ATP-sulfurylase catalyzes the hydrolysis of ATP to AMP and diphosphate in presence of MoO42-, CrO42-, WO42- or SO32-. The rate of the reaction with MoO42- is almost 100fold faster than the rate with sulfate) [Peck 1974]
Metals and ions in Ovis aries: Mn2+ (divalent cation required, Mn2+ is optimal for mammals) [Peck 1974]
Source tissue in Ovis aries: liver [Peck 1974]

Protein in Cullen corylifolium: studied in [Ahmad 2007]
Natural substrates and products in Cullen corylifolium: catalyzes the rate-limiting step in the assimilatory pathway for sulfate [Ahmad 2007]
Substrates and products in Cullen corylifolium: ATP + sulfate -> diphosphate + adenylylsulfate [Ahmad 2007]
Activators (+) in Cullen corylifolium: enzyme activity is positively correlated with seed yield and influenced by sulfur assimilation [Ahmad 2007]
Source tissue in Cullen corylifolium: leaf [Ahmad 2007]
Names used in Cullen corylifolium: adenosinetriphosphate sulfurylase [Ahmad 2007]; ATP sulfurylase [Ahmad 2007]

Protein in Arabidopsis sp.: Columbi aecotype [Rotte 2000]
Natural substrates and products in Arabidopsis sp.: ATP + sulfate <=> diphosphate + adenylylsulfate (catalyzes a reaction in the sulfate assimilation pathway. The chloroplast isoenzyme, representing the more abundant enzyme form, declines in parallel with APS reductase activity during aging of leaf. The cytosolic isoenzyme plays a specialized function that is probably unrelated to sulfate reduction. A plausible function could be in generating APS for sulfate reactions) [Rotte 2000]
Substrates and products in Arabidopsis sp.: ATP + sulfate <=> diphosphate + adenylylsulfate [Rotte 2000]
Localisation in Arabidopsis sp.: chloroplast (stroma, ATP sulfurylase isoenzymes exist in chloroplast and in cytosol) [Rotte 2000]; cytosol (ATP sulfurylase isoenzymes exist in chloroplast and in cytosol) [Rotte 2000]
Source tissue in Arabidopsis sp.: leaf [Rotte 2000]

Protein in Bacillus subtilis / Nitrobacter winogradskyi / Nitrosomonas europaea / Salmonella enterica subsp. enterica serovar Typhimurium / Thiobacillus thioparus: studied in [Peck 1974]
Substrates and products in Bacillus subtilis / Nitrobacter winogradskyi / Nitrosomonas europaea / Salmonella enterica subsp. enterica serovar Typhimurium / Thiobacillus thioparus: ATP + CrO42- -> AMP + adenylyl-chromate (the ATP-sulfurylase catalyzes the hydrolysis of ATP to AMP and diphosphate in presence of MoO42-, CrO42-, WO42- or SO32-. The rate of the reaction with MoO42- is almost 100fold faster than the rate with sulfate) [Peck 1974]; ATP + MoO42- -> AMP + adenylylmolybdate (the ATP-sulfurylase catalyzes the hydrolysis of ATP to AMP and diphosphate in presence of MoO42-, CrO42-, WO42- or SO32-. The rate of the reaction with MoO42- is almost 100fold faster than the rate with sulfate) [Peck 1974]; ATP + sulfate <=> diphosphate + adenylylsulfate [Peck 1974]; ATP + WO42- -> AMP + adenylyl-wolframate (the ATP-sulfurylase catalyzes the hydrolysis of ATP to AMP and diphosphate in presence of MoO42-, CrO42-, WO42- or SO32-. The rate of the reaction with MoO42- is almost 100fold faster than the rate with sulfate) [Peck 1974]
Metals and ions in Bacillus subtilis / Nitrobacter winogradskyi / Nitrosomonas europaea / Salmonella enterica subsp. enterica serovar Typhimurium / Thiobacillus thioparus: Mg2+ (divalent cation required, Mg2+ is optimal for bacteria) [Peck 1974]

Protein in Escherichia coli: studied in [Peck 1974]; K-12 [Sun 2005]
Natural substrates and products in Escherichia coli: ATP + sulfate -> diphosphate + adenylylsulfate (energy-coupling mechanism-the interlocking catalytic cycles of the ATP sulfurylase-GTPase system) [Sun 2005]
Substrates and products in Escherichia coli: ATP + sulfate <=> diphosphate + adenylylsulfate [Peck 1974]; ATP + sulfate -> diphosphate + adenylylsulfate [Sun 2005]
Metals and ions in Escherichia coli: Mg2+ (divalent cation required, Mg2+ is optimal for bacteria) [Peck 1974]

Protein in Anabaena cylindrica: studied in [Sawhney 1977]
Substrates and products in Anabaena cylindrica: ATP + sulfate <=> diphosphate + adenylylsulfate [Sawhney 1977]
Inhibitors (-) in Anabaena cylindrica: ADP [Sawhney 1977]; AMP [Sawhney 1977]; phosphate (inhibition is enhanced by increasing concentrations of Mg2+) [Sawhney 1977]
Ki in Anabaena cylindrica: 1.6 mM for AMP (pH 7.5, 30°C) [Sawhney 1977]

Protein in Thermus thermophilus HB8: studied in [Taguchi 2004]
Metals and ions in Thermus thermophilus HB8: Zinc (zinc ion is tetrahedrally coordinated by Cys294, Cys297, Cys306, and His310, and can not be removed from the protein by treatment with EDTA. The zinc ion binding site is far from the active site. Zinc ion chelation may contribute to the thermal stability of these ATPSs) [Taguchi 2004]
Crystal structure in Thermus thermophilus HB8: crystal structure of the enzyme in complex with adenosine 5'-phosphate is determined at 2.5 A resolution [Taguchi 2004]
Names used in Thermus thermophilus HB8: ATP sulfurylase [Taguchi 2004]; ATPS [Taguchi 2004]; TtATPS [Taguchi 2004]

Protein in Thermus thermophilus: TTHA0666 (Q5SKH7) [Dos Santos 2016]
Inhibitors (-) in Thermus thermophilus: 2,2'-azino-di-(3-ethylbenzothiazoline)-6-sulfonic acid [Dos Santos 2016]; 3,5-di-tert-butyl-4-hydroxytoluene [Dos Santos 2016]; 3-tert-butyl-4-hydroxyanisole (ligand diffuses through the gate formed by residues Glu332, Thr312 and His290 to the outside of enzyme. When the gate opens, the ligand is expelled from active site of enzyme, thereafter the ligand returns when the gate closes and binds itself in another region of active site nearby the zinc atom) [Dos Santos 2016]
Crystal structure in Thermus thermophilus: molecular dynamics simulations for free enzyme and in presence of inhibitors [Dos Santos 2016]
Names used in Thermus thermophilus: TTHA0666 [Dos Santos 2016]

Protein in Penicillium sp.: studied in [Peck 1974]
Substrates and products in Penicillium sp.: ATP + CrO42- -> AMP + adenylyl-chromate (the ATP-sulfurylase catalyzes the hydrolysis of ATP to AMP and diphosphate in presence of MoO42-, CrO42-, WO42- or SO32-. The rate of the reaction with MoO42- is almost 100fold faster than the rate with sulfate) [Peck 1974]; ATP + MoO42- -> AMP + adenylylmolybdate (the ATP-sulfurylase catalyzes the hydrolysis of ATP to AMP and diphosphate in presence of MoO42-, CrO42-, WO42- or SO32-. The rate of the reaction with MoO42- is almost 100fold faster than the rate with sulfate) [Peck 1974]; ATP + sulfate <=> diphosphate + adenylylsulfate [Peck 1974]; ATP + WO42- -> AMP + adenylyl-wolframate (the ATP-sulfurylase catalyzes the hydrolysis of ATP to AMP and diphosphate in presence of MoO42-, CrO42-, WO42- or SO32-. The rate of the reaction with MoO42- is almost 100fold faster than the rate with sulfate) [Peck 1974]

Protein in Candida albicans: studied in [Kaul 1980]
Substrates and products in Candida albicans: ATP + sulfate <=> diphosphate + adenylylsulfate [Kaul 1980]
pH optimum in Candida albicans: 7-9 [Kaul 1980]
Temperature optimum in Candida albicans: 37 °C [Kaul 1980]
Thermal stability in Candida albicans: 50 °C (rapid inactivation) [Kaul 1980]

Protein in Aspergillus nidulans: studied in [Renosto 1990]
Substrates and products in Aspergillus nidulans: ATP + sulfate <=> diphosphate + adenylylsulfate [Renosto 1990]
Inhibitors (-) in Aspergillus nidulans: 3'-phosphoadenosine-5'-phosphate (strong) [Renosto 1990]
Subunits in Aspergillus nidulans: x * 65000, SDS-PAGE [Renosto 1990]
Molecular weight in Aspergillus nidulans: 65000 Da (x * 65000, SDS-PAGE) [Renosto 1990]

Protein in Neurospora crassa: studied in [Renosto 1990]
Substrates and products in Neurospora crassa: ATP + sulfate <=> diphosphate + adenylylsulfate [Renosto 1990]
Inhibitors (-) in Neurospora crassa: 3'-phosphoadenosine-5'-phosphate (strong) [Renosto 1990]
Subunits in Neurospora crassa: x * 63000, SDS-PAGE [Renosto 1990]
Molecular weight in Neurospora crassa: 63000 Da (x * 63000, SDS-PAGE) [Renosto 1990]

Protein in Arabidopsis thaliana Col-0: APS2 (Q43870) (APS2; isozyme ATPS2, gene At1g19920 or APS2) [Bohrer 2014]; APS1 (Q9LIK9) (isozyme atps1) [Herrmann 2014]; APS1 (Q9LIK9) (isozyme ATPS1, gene atps1 or At3g22890) [Koprivova 2013]
Natural substrates and products in Arabidopsis thaliana Col-0: ATP + sulfate -> diphosphate + adenylyl sulfate [Bohrer 2014, Herrmann 2014, Koprivova 2013]; diphosphate + adenylyl sulfate <=> ATP + sulfate [Herrmann 2014, Koprivova 2013]

Protein in bacterium: sulfate-reducing bacteria isolated from various ecotopes such as soils, corrosion products and human large intestine [Abdulina 2020]
KM in bacterium: the Michaelis constants are 1.55-2.29 mM for corrosive and 2.93-3.13 mM for intestinal bacteria strains [Abdulina 2020]
Specific activity in bacterium: the specific activity in sulfate-reducing bacteria for corrosive and intestinal strains is 0.98-1.56 and 0.98-2.26 U per mg protein, respectively, pH 8.0, 27°C [Abdulina 2020]
Function in bacterium: physiological function (comparative analysis of both enzyme characteristics and growth parameters of sulfate-reducing bacteria isolated from various ecotopes such as soils, corrosion products and human large intestine) [Abdulina 2020]
Localisation in bacterium: soluble [Abdulina 2020]

Protein in Heliocidaris crassispina: studied in [Nozawa 1980]
Substrates and products in Heliocidaris crassispina: ATP + sulfate <=> diphosphate + adenylylsulfate [Nozawa 1980]
Specific activity in Heliocidaris crassispina: 12.96 µmol/min/mg [Nozawa 1980]
Source tissue in Heliocidaris crassispina: embryo [Nozawa 1980]

Protein in Geobacillus stearothermophilus NCA 1503: studied in [Onda 1996]
Natural substrates and products in Geobacillus stearothermophilus NCA 1503: ATP + sulfate <=> diphosphate + adenylylsulfate (the enzyme catalyzes the first step of sulfate activation) [Onda 1996]
Substrates and products in Geobacillus stearothermophilus NCA 1503: ATP + sulfate <=> diphosphate + adenylylsulfate [Onda 1996]; dATP + SO42- -> diphosphate + deoxyadenylylsulfate [Onda 1996]

Protein in Synechococcus elongatus: studied in [Saggu 2010]
Substrates and products in Synechococcus elongatus: ATP + sulfate <=> diphosphate + adenylylsulfate [Saggu 2010]
Inhibitors (-) in Synechococcus elongatus: SeO42- (competitive inhibition at and above 0.075 mM) [Saggu 2010]
Names used in Synechococcus elongatus: ATP sulfurylase [Saggu 2010]

Protein in Phytophthora infestans T30-4: KSP (B0FWC4) [Bradley 2009]
Cloning in Phytophthora infestans T30-4: expressed in Escherichia coli BL21-DE3 [Bradley 2009]
Names used in Phytophthora infestans T30-4: ATP-sulfurylase (triple fusion protein: APS-kinase, ATP-sulfurylase, and pyrophosphatase) [Bradley 2009]

Protein in Allochromatium vinosum DSM 180: sat (O66036) (gene sat) [Parey 2013]
Natural substrates and products in Allochromatium vinosum DSM 180: ATP + sulfate <=> diphosphate + adenylyl sulfate [Parey 2013]; diphosphate + adenylyl sulfate <=> ATP + sulfate [Parey 2013]

Protein in Desulfomicrobium sp. Rod-9: isolated from the human large intestine [Kushkevych 2015]
Natural substrates and products in Desulfomicrobium sp. Rod-9: ATP + sulfate <=> diphosphate + adenylyl sulfate [Kushkevych 2015]; diphosphate + adenylyl sulfate <=> ATP + sulfate [Kushkevych 2015]

Protein in Desulfovibrio piger Vib-7: isolated from the human large intestine [Kushkevych 2015]
Natural substrates and products in Desulfovibrio piger Vib-7: ATP + sulfate -> diphosphate + adenylyl sulfate [Kushkevych 2015]; diphosphate + adenylyl sulfate <=> ATP + sulfate [Kushkevych 2015]

Protein in Saccharomyces bayanus Sacardo: Sacardo, strongly sulfite producing strain [Heinzel 1976]
Substrates and products in Saccharomyces bayanus Sacardo: ATP + sulfate <=> diphosphate + adenylylsulfate [Heinzel 1976]

Protein in Synechococcus sp. 6301: 6301 [Mishra 1992]
Substrates and products in Synechococcus sp. 6301: ATP + sulfate <=> diphosphate + adenylylsulfate [Mishra 1992]

Protein in Blastochloris viridis / Cereibacter sphaeroides / Rhodobacter capsulatus / Rhodopseudomonas palustris / Rhodospirillum rubrum / Rubrivivax gelatinosus: studied in [Cooper 1985]
Substrates and products in Blastochloris viridis / Cereibacter sphaeroides / Rhodobacter capsulatus / Rhodopseudomonas palustris / Rhodospirillum rubrum / Rubrivivax gelatinosus: ATP + sulfate <=> diphosphate + adenylylsulfate [Cooper 1985]

Protein in Aspergillus aculeatus: B2NIE7 [Adachi 2009]
Names used in Aspergillus aculeatus: ATP-sulfurylase [Adachi 2009]

Protein in Candidatus Ruthia magnifica: sat (A1AVC7) [Harada 2009]
Names used in Candidatus Ruthia magnifica: ATP sulfurylase [Harada 2009]

Protein in Candidatus Vesicomyosocius okutanii: sat (A5CXS6) [Harada 2009]
Names used in Candidatus Vesicomyosocius okutanii: ATP sulfurylase [Harada 2009]

Protein in Synechococcus elongatus PCC 7942: studied in [Saggu 2010]
Substrates and products in Synechococcus elongatus PCC 7942: ATP + sulfate <=> diphosphate + adenylylsulfate [Saggu 2010]

Protein in Candidatus Ruthia magnifica Cm: sat (A1AVC7) [Harada 2009]

Protein in Thalassiosira pseudonana PLY-693: THAPSDRAFT_269714 (B8CBW8) (gene THAPSDRAFT_269714) [Prioretti 2016]

References:
[Rotte 2000] Rotte, C.; Leustek, T. Differential subcellular localization and expression of ATP sulfurylase and 5'-adenylylsulfate reductase during ontogenesis of Arabidopsis leaves indicates that cytosolic and plastid forms of ATP sulfurylase may have specialized functions (2000), Plant Physiol., 124, 715-724.
[Peck 1974] Peck, H.D. Sulfation linked to ATP cleavage (1974), The Enzymes, 3rd. Ed. (Boyer, P. D. , ed. ), 10, 651-669.
[Kaul 1980] Kaul, V.; Varma, A.K. Some properties of ATP sulfhydrylase from Candida albicans (1980), Indian J. Exp. Biol., 18, 1517-1518.
[Renosto 1990] Renosto, F.; Martin, R.L.; Wailes, L.M.; Daley, L.A.; Segel, I.H. Regulation of inorganic sulfate activation in filamentous fungi. Allosteric inhibition of ATP sulfurylase by 3-phosphoadenosine-5-phosphosulfate (1990), J. Biol. Chem., 265, 10300-10308.
[Nozawa 1980] Nozawa, A. Purification and some properties of ATP-sulfurylase from developing sea urchin embryos (1980), Biochim. Biophys. Acta, 611, 309-313.
[Heinzel 1976] Heinzel, M.; Trüper, H.G. Sulfite formation by wine yeasts II. Properties of ATP-sulfurylase. (1976), Arch. Microbiol., 107, 293-297.
[Sawhney 1977] Sawhney, S.K.; Nicholas, D.J.D. Effects of adenine nucleotides and phosphate on adenosine triphosphate sulphurylase from Anabaena cylindrica (1977), Biochem. J., 164, 161-167.
[Mishra 1992] Mishra, D.; Schmidt, A. Regulation and partly purification of the ATP-sulfurylase from the cyanobacterium Synechococcus 6301 (1992), Z. Naturforsch. C, 47, 95-101.
[Cooper 1985] Cooper, B.P.; Trüper, H.G. Sulfate activation in Rhodobacter sulfidophilus (1985), Arch. Microbiol., 141, 384-391.
[Onda 1996] Onda, M.; Morimoto, A.; Simoide, A.; Iwata, K.; Nakajima, H. Purification and properties of adenosine 5'-triphosphate sulfurylase from the thermophilic bacterium Bacillus stearothermophilus (1996), Biosci. Biotechnol. Biochem., 60, 1740-1742.
[Taguchi 2004] Taguchi, Y.; Sugishima, M.; Fukuyama, K. Crystal structure of a novel zinc-binding ATP sulfurylase from Thermus thermophilus HB8 (2004), Biochemistry, 43, 4111-4118.
[Sun 2005] Sun, M.; Leyh, T.S. Anatomy of an energy-coupling mechanism-the interlocking catalytic cycles of the ATP sulfurylase-GTPase system (2005), Biochemistry, 44, 13941-13948.
[Ahmad 2007] Ahmad, S.; Fazli, I.S.; Jamal, A.; Iqbal, M.; Abdin, M.Z. Interactive effect of sulfur and nitrogen on nitrate reductase and ATP-sulfurylase activities in relation to seed yield from Psoralea corylifolia L. (2007), J. Plant Biol., 50, 351-357.
[Adachi 2009] Adachi, H.; Tani, S.; Kanamasa, S.; Sumitani, J.; Kawaguchi, T. Development of a homologous transformation system for Aspergillus aculeatus based on the sC gene encoding ATP-sulfurylase (2009), Biosci. Biotechnol. Biochem., 73, 1197-1199.
[Harada 2009] Harada, M.; Yoshida, T.; Kuwahara, H.; Shimamura, S.; Takaki, Y.; Kato, C.; Miwa, T.; Miyake, H.; Maruyama, T. Expression of genes for sulfur oxidation in the intracellular chemoautotrophic symbiont of the deep-sea bivalve Calyptogena okutanii (2009), Extremophiles, 13, 895-903.
[Bradley 2009] Bradley, M.E.; Rest, J.S.; Li, W.H.; Schwartz, N.B. Sulfate activation enzymes: phylogeny and association with pyrophosphatase (2009), J. Mol. Evol., 68, 1-13.
[Saggu 2010] Saggu, M.; Jain, A.; Bagchi, D. Sodium selenate effect on Synechococcus elongatus PCC 7942: appearance of novel enzymatic reaction, ATP:selenate adenylyltransferase, and variation in antioxidant enzyme activities (2010), J. Basic Microbiol., 50, 351-359.
[Prioretti 2016] Prioretti, L.; Lebrun, R.; Gontero, B.; Giordano, M. Redox regulation of ATP sulfurylase in microalgae (2016), Biochem. Biophys. Res. Commun., 478, 1555-1562.
[Bohrer 2014] Bohrer, A.S.; Yoshimoto, N.; Sekiguchi, A.; Rykulski, N.; Saito, K.; Takahashi, H. Alternative translational initiation of ATP sulfurylase underlying dual localization of sulfate assimilation pathways in plastids and cytosol in Arabidopsis thaliana (2014), Front. Plant Sci., 5, 750.
[Herrmann 2014] Herrmann, J.; Ravilious, G.E.; McKinney, S.E.; Westfall, C.S.; Lee, S.G.; Baraniecka, P.; Giovannetti, M.; Kopriva, S.; Krishnan, H.B.; Jez, J.M. Structure and mechanism of soybean ATP sulfurylase and the committed step in plant sulfur assimilation (2014), J. Biol. Chem., 289, 10919-10929.
[Koprivova 2013] Koprivova, A.; Giovannetti, M.; Baraniecka, P.; Lee, B.R.; Grondin, C.; Loudet, O.; Kopriva, S. Natural variation in the ATPS1 isoform of ATP sulfurylase contributes to the control of sulfate levels in Arabidopsis (2013), Plant Physiol., 163, 1133-1141.
[Parey 2013] Parey, K.; Demmer, U.; Warkentin, E.; Wynen, A.; Ermler, U.; Dahl, C. Structural, biochemical and genetic characterization of dissimilatory ATP sulfurylase from Allochromatium vinosum (2013), PLoS ONE, 8, e74707.
[Kushkevych 2015] Kushkevych, I.V.; Antonyak, H.L.; Bartos, M. Kinetic properties of adenosine triphosphate sulfurylase of intestinal sulfate-reducing bacteria (2015), Ukr. Biochem. J., 86, 129-138.
[Abdulina 2020] Abdulina, D.; Kovvac, J.; Iutynska, G.; Kushkevych, I. ATP sulfurylase activity of sulfate-reducing bacteria from various ecotopes (2020), 3 Biotech, 10, 55 .
[Dos Santos 2016] Dos Santos, E.; Gritta, D.; De Almeida, J. Analysis of interactions between potent inhibitors of ATP sulfurylase via molecular dynamics (2016), Mol. Simul., 42, 605-610 .